Diphenhydramine
Rattus norvegicus, Comparative Toxicogenomics Database, MeSH D004155

Interactions in context:
- [Diphenhydramine results in decreased activity of HRH1 protein] which results in decreased susceptibility to Erythromycin (PMID 12856827)

Effects on cell and tissue processes:
- Diphenhydramine inhibits the reaction [[Sodium Citrate co-treated with Edetic Acid co-treated with Polysorbates co-treated with Sodium Chloride] results in increased leukocyte degranulation], in Skin, Mast Cells (PMID 7706905)
- [[Cimetidine binds to and results in decreased activity of HRH2 protein] co-treated with [Diphenhydramine binds to and results in decreased activity of HRH1 protein]] inhibits the reaction [Endotoxins results in decreased regulation of blood pressure], in Blood Vessels (PMID 2414028)
- [Diphenhydramine binds to and results in decreased activity of HRH1 protein] inhibits the reaction [Endotoxins results in decreased regulation of blood pressure], in Blood Vessels (PMID 2414028)
- [[Cimetidine binds to and results in decreased activity of HRH2 protein] co-treated with [Diphenhydramine binds to and results in decreased activity of HRH1 protein]] inhibits the reaction [Endotoxins results in increased regulation of heart rate], in Heart (PMID 2414028)
- [Diphenhydramine binds to and results in decreased activity of HRH1 protein] inhibits the reaction [Endotoxins results in increased regulation of heart rate], in Heart (PMID 2414028)
